SBML model, repository sybila/biodivine-boolean-models: Differentiation of T lymphocytes (part 1 of 2)

Publication: PMID 23743337

There is a vast amount of molecular information regarding the differentiation of T lymphocytes, in particular regarding in vitro experimental treatments that modify their differentiation process. This publicly available information was used to infer the regulatory network that controls the differentiation of T lymphocytes into CD4+ and CD8+ cells. Hereby we present a network that consists of 50 nodes and 97 regulatory interactions, representing the main signaling circuits established among molecules and molecular complexes regulating the differentiation of T cells. The network was converted into a continuous dynamical system in the form of a set of coupled ordinary differential equations, and its dynamical behavior was studied. With the aid of numerical methods, nine fixed point attractors were found for the dynamical system. These attractors correspond to the activation patterns observed experimentally for the following cell types: CD4?CD8?, CD4+CD8+, CD4+ naive, Th1, Th2, Th17, Treg, CD8+ naive, and CTL. Furthermore, the model is able to describe the differentiation process from the precursor CD4?CD8? to any of the effector types due to a specific series of extracellular signals.

Compartments: extracellular; cytosol

Species
- IL12 [extracellular]: symbol S_5; fixed
- IFNB [extracellular]: symbol S_11; fixed
- IL27 [extracellular]: symbol S_15; fixed
- IL18 [extracellular]: symbol S_20; fixed
- IL23 [extracellular]: symbol S_21; fixed
- Dll1 [extracellular]: symbol S_26; fixed
- IL2 [extracellular]: symbol S_35; fixed
- IL7 [extracellular]: symbol S_44; fixed
- TCR [extracellular]: symbol S_50; fixed
- IL6R [cytosol]: symbol S_1; initial 0; levels 0-1. Interleukin 6 receptor [Homo sapiens(human)]
- IL6 [cytosol]: symbol S_2; initial 0; levels 0-1. Interleukin 6 (interferon, beta 2) [Homo sapiens(human)]
- IRAK [cytosol]: symbol S_3; initial 0; levels 0-1. Interleukin-1 receptor-associated kinase 1 [Homo sapiens (human)]
- IL2R [cytosol]: symbol S_4; initial 0; levels 0-1. Interleukin 2 receptor [Homo sapiens (human)]
- IL17 [cytosol]: symbol S_6; initial 0; levels 0-1. Interleukin 17A [Homo sapiens(human)]
- IFNgR [cytosol]: symbol S_7; initial 0; levels 0-1. interferon gamma receptor 1 [Homo sapiens
- IL10 [cytosol]: symbol S_8; initial 0; levels 0-1. Interleukin 10 [Homo sapiens (human)]
- IL4R [cytosol]: symbol S_9; initial 0; levels 0-1. Interleukin 4 receptor [Homo sapiens (human)] UniProt ID: P24394
- JAK3 [cytosol]: symbol S_10; initial 0; levels 0-1. Janus kinase 3 [Homo sapiens (human)]
- CD4 [cytosol]: symbol S_12; initial 0; levels 0-1. T-cell surface glycoprotein CD4 UniProt ID: P01730
- TGFB [cytosol]: symbol S_13; initial 0; levels 0-1. Transforming growth factor, beta 1 [Homo sapiens (human)]
- IL27R [cytosol]: symbol S_14; initial 0; levels 0-1. Interleukin 27 receptor, alpha [Homo sapiens(human)]
- Notch1 [cytosol]: symbol S_16; initial 0; levels 0-1. Notch 1 [Homo sapiens(human)]
- STAT6 [cytosol]: symbol S_17; initial 0; levels 0-1. Signal transducer and activator of transcription 6, interleukin-4 induced [Homo sapiens(human)]
- Tbet [cytosol]: symbol S_18; initial 0; levels 0-1. T-box expressed in T cells T-box 21 (TBX21) UniProt Accession ID: Q9UL17
- CD8 [cytosol]: symbol S_19; initial 0; levels 0-1. CD8a molecule [Homo sapiens (human)]
- STAT5 [cytosol]: symbol S_22; initial 0; levels 0-1. Signal transducer and activator of transcription 5 Gene Name: STAT5 Gene ID: 100135887 The term "stat5" is typically inclusive of the two
- STAT3 [cytosol]: symbol S_23; initial 0; levels 0-1. signal transducer and activator of transcription 3 (acute-phase response factor) (STAT3) UniProt Accession ID: P40763 Gene Name: STAT3 Gene ID: 6774 signal tra
- GATA3 [cytosol]: symbol S_24; initial 0; levels 0-1. GATA binding protein 3 [Homo sapiens(human)] UniProt Accession ID: P23771
- JAK1 [cytosol]: symbol S_25; initial 0; levels 0-1. Janus kinase 1
- IL12R [cytosol]: symbol S_27; initial 0; levels 0-1. Interleukin 12 receptor, beta 1 [Homo sapiens(human)]
- Prf1 [cytosol]: symbol S_28; initial 0; levels 0-1. Perforin 1 (pore forming protein) [Homo sapiens(human)]
- Gzmb [cytosol]: symbol S_29; initial 0; levels 0-1. Granzyme B (granzyme 2, cytotoxic T-lymphocyte-associated serine esterase 1) [Homo sapiens (human)]
- Eomes [cytosol]: symbol S_30; initial 0; levels 0-1. Eomesodermin [Homo sapiens (human)]
- IL4 [cytosol]: symbol S_31; initial 0; levels 0-1. Interleukin 4 [Homo sapiens (human)]
- TGFBR [cytosol]: symbol S_32; initial 0; levels 0-1. Transforming growth factor, beta receptor 1 [Homo sapiens (human)]
- STAT1 [cytosol]: symbol S_33; initial 0; levels 0-1. Signal transducer and activator of transcription 1 Uniport ID: P42224 Gene Name: STAT1
- RORgt [cytosol]: symbol S_34; initial 0; levels 0-1. RAR-related orphan receptor C [Homo sapiens (human)]